Escherichia coli serotype O:86 O antigen biosynthesis (MetaCyc pathway; reactions matched in BKMS-react)

- UDP-N-acetylglucosamine-undecaprenyl-phosphate N-acetylglucosaminephosphotransferase (EC 2.7.8.33) [Escherichia coli K-12 wecA; Bacillus subtilis subsp. subtilis str. 168 tagO]: UDP-N-acetyl-alpha-D-glucosamine + ditrans,octacis-undecaprenyl phosphate = UMP + N-acetyl-alpha-D-glucosaminyl-diphospho-ditrans,octacis-undecaprenol
   note: natural substrates
   ids: KEGG R08856; MetaCyc GLCNACPTRANS-RXN; BRENDA BR49478
- UDP-Gal:alpha-L-Fuc-1,2-beta-Gal-1,3-alpha-GalNAc-1,3-alpha-GalNAc-diphosphoundecaprenol alpha-1,3-galactosyltransferase (EC 2.4.1.309): UDP-alpha-D-galactose + alpha-L-Fuc-(1->2)-beta-D-Gal-(1->3)-alpha-D-GalNAc-(1->3)-alpha-D-GalNAc-diphospho-ditrans,octacis-undecaprenol = UDP + alpha-D-Gal-(1->3)-(alpha-L-Fuc-(1->2))-beta-D-Gal-(1->3)-alpha-D-GalNAc-(1->3)-alpha-D-GalNAc-diphospho-ditrans,octacis-undecaprenol
   note: natural substrates
   ids: MetaCyc RXN-14563; BRENDA BR50658
- N-acetylgalactosaminide beta-1,3-galactosyltransferase (EC 2.4.1.122) [Homo sapiens C1GALT1; Mus musculus C1galt1]: UDP-alpha-D-galactose + alpha-D-GalNAc-(1->3)-alpha-D-GalNAc-diphospho-ditrans,octacis-undecaprenol = UDP + beta-D-Gal-(1->3)-alpha-D-GalNAc-(1->3)-alpha-D-GalNAc-diphospho-ditrans,octacis-undecaprenol
   note: natural substrates
   ids: MetaCyc RXN-14561; BRENDA BS422083
- UDP-GalNAc:alpha-D-GalNAc-diphosphoundecaprenol alpha-1,3-N-acetylgalactosaminyltransferase (EC 2.4.1.306): UDP-N-acetyl-alpha-D-galactosamine + N-acetyl-alpha-D-galactosaminyl-diphospho-ditrans,octacis-undecaprenol = UDP + alpha-D-GalNAc-(1->3)-alpha-D-GalNAc-diphospho-ditrans,octacis-undecaprenol
   note: natural substrates
   ids: MetaCyc RXN-14560; BRENDA BR50655
- GDP-Fuc:beta-D-Gal-1,3-alpha-D-GalNAc-1,3-alpha-GalNAc-diphosphoundecaprenol alpha-1,2-fucosyltransferase (EC 2.4.1.308): GDP-beta-L-fucose + beta-D-Gal-(1->3)-alpha-D-GalNAc-(1->3)-alpha-D-GalNAc-diphospho-ditrans,octacis-undecaprenol = GDP + alpha-L-Fuc-(1->2)-beta-D-Gal-(1->3)-alpha-D-GalNAc-(1->3)-alpha-D-GalNAc-diphospho-ditrans,octacis-undecaprenol
   note: natural substrates
   ids: MetaCyc RXN-14562; BRENDA BR50657
- N-acetyl-alpha-D-glucosaminyl-diphospho-ditrans,octacis-undecaprenol 4-epimerase (EC 5.1.3.26): N-acetyl-alpha-D-glucosaminyl-diphospho-ditrans,octacis-undecaprenol = N-acetyl-alpha-D-galactosaminyl-diphospho-ditrans,octacis-undecaprenol
   note: natural substrates
   ids: MetaCyc RXN-14572; BRENDA BR50723
-  (EC 2.4.99): alpha-D-Gal-(1rarr3)-(alpha-L-Fuc-(1rarr2))-beta-D-Gal-(1rarr3)-alpha-D-GalNAc-(1rarr3)-alpha-D-GalNAc-PP-Und = Escherichia coli serotype O:86 O antigen + di-trans,octa-cis-undecaprenyl diphosphate + H+
   note: natural substrates, protein
   ids: MetaCyc RXN-22037
- no enzyme assigned: alpha-D-Gal-(1rarr3)-(alpha-L-Fuc-(1rarr2))-beta-D-Gal-(1rarr3)-alpha-D-GalNAc-(1rarr3)-alpha-D-GalNAc-PP-Und + H+ = alpha-D-Gal-(1rarr3)-(alpha-L-Fuc-(1rarr2))-beta-D-Gal-(1rarr3)-alpha-D-GalNAc-(1rarr3)-alpha-D-GalNAc-PP-Und + H+
   note: natural substrates
   ids: MetaCyc TRANS-RXN-436
Gene names in square brackets are Swiss-Prot proteins with that EC number.